Adapalene template3 Predicted Metabolism (PW175956)

Organism: Homo sapiens
Category: Metabolic

Description:
Metabolites of Adapalene are predicted with biotransformer.

Proteins:
Cytochrome P450 1A2 (CYP1A2, P05177)

Compounds and other labels in the diagram:
Adapalene; Liver

References:
PMID 35536252